Regulator: ZNF419 (zinc finger protein 419)
Species: Homo sapiens
Database: CollecTRI2
Regulator class: DNA-binding transcription factor
Content: signed links from curated resources and from text mining of abstracts (ExTRI2); counts in brackets are statements of an increase or a decrease

Targets with no sign in the literature, given a positive sign by the database's default rules (1):
- CDKN2A (cyclin dependent kinase inhibitor 2A): HTRI; PMID 19340300
